Ethinyl Estradiol
Andrias japonicus, Comparative Toxicogenomics Database, MeSH D004997

Interactions in context:
- Ethinyl Estradiol inhibits the reaction [Estradiol binds to ESR1 protein] (PMID 19022364)
